Candidate Homo sapiens genes, from OCR of the figure and alias matching: DLL4, NOTCH1, VEGFC
Candidate Mus musculus genes, from OCR of the figure and alias matching: Dll4, Hif1a, Notch1

Caption: DE stress activates Dll4/Notch pathway and HIF-1α in LGs. HIF-1α upregulates Dll4/Notch pathway and promotes lymphangiogenesis. Activation of Dll4/Notch pathway and HIF-1α results in increase of VEGF-C, VEGF-D, and VEGFR3, which results in lymphangiogenesis in LGs. (DE = dry eye).
Paper: Activation of Dll4/Notch Signaling and Hypoxia-Inducible Factor-1 Alpha Facilitates Lymphangiogenesis in Lacrimal Glands in Dry Eye. Ji Hwan Min, et al. PLoS One. 2016;11(2):e0147846. PMC4734677, F6
Pathway figure: Activation of Dll4/Notch Signaling and Hypoxia-Inducible Factor-1 Alpha Facilitates Lymphangiogenesis in Lacrimal Glands in Dry Eye
